Nitrogen metabolism in Escherichia coli BL21(DE3)
Subsystem of iEC1356_Bl21DE3, a genome-scale metabolic model of Escherichia coli BL21(DE3). It holds 15 reactions and 19 genes.
The model file names no subsystems; reactions are grouped by the subsystem or pathway that their identifiers have in BiGG, VMH, KEGG or MetaCyc, so a group may be only a fragment of its pathway.

1. 4-(2-Aminoethyl)-1,2-benzenediol:oxygen oxidoreductase(deaminating)(flavin-containing), EC 1.4.3.4, 1.4.9.2, 1.4.3.21, 1.4.99.4
   Dopamine + H2O + O2 → 3,4-Dihydroxyphenylacetaldehyde + Hydrogen peroxide + Ammonium  (periplasm)
   Genes: tynA [ECD_RS07250]

2. Allantoinase, EC 3.5.2.5
   Allantoin + H2O → Allantoate + H+  (cytosol)
   Genes: ECD_RS02405

3. Carbamate kinase, EC 2.7.2.2
   ATP + CO2 + Ammonium ⇌ ADP + Carbamoyl phosphate + 2 H+  (cytosol)
   Genes: ECD_RS02450 or ECD_RS01475 or ECD_RS14150

4. Cyanate aminohydrolase, EC 4.2.1.104
   Cyanate + 3 H+ + Bicarbonate → 2 CO2 + Ammonium  (cytosol)
   Genes: ECD_RS01555

5. NADH:flavorubredoxin oxidoreductase, EC 1.7.1.14
   H+ + NADH + 2 Nitric oxide → H2O + Nitrous oxide + NAD+  (cytosol)
   Genes: ECD_RS13365 and ECD_RS13370

6. Nitrate reductase (Menaquinol-8) (periplasm), EC 1.7.99.4
   Menaquinol 8 [cytosol] + Nitrate [periplasm] → H2O [periplasm] + Menaquinone 8 [cytosol] + Nitrite [periplasm]
   Genes: (napB [ECD_RS11055] and ECD_RS11070) and ECD_RS11050

7. Nitrite Reductase (Menaquinole-8, periplasm)
   2 H+ [periplasm] + 3 Menaquinol 8 [cytosol] + Nitrite [periplasm] → 2 H2O [periplasm] + 3 Menaquinone 8 [cytosol] + Ammonium [periplasm]
   Genes: ECD_RS20745 and ECD_RS20750 and ECD_RS20755 and ECD_RS20760

8. Nitrite Reductase (Ubiquinole-8, periplasm)
   2 H+ [periplasm] + Nitrite [periplasm] + 3 Ubiquinol-8 [cytosol] → 2 H2O [periplasm] + Ammonium [periplasm] + 3 Ubiquinone-8 [cytosol]
   Genes: ECD_RS20745 and ECD_RS20750 and ECD_RS20755 and ECD_RS20760

9. Nitric oxide dioxygenase, EC 1.14.12.17
   NADH + 2 Nitric oxide + 2 O2 → H+ + NAD+ + 2 Nitrate  (cytosol)
   Genes: ECD_RS12705

10. Nitrate reductase (Ubiquinol-8)
   Nitrate [periplasm] + Ubiquinol-8 [cytosol] → H2O [periplasm] + Nitrite [periplasm] + Ubiquinone-8 [cytosol]
   Genes: (napB [ECD_RS11055] and ECD_RS11070) and ECD_RS11050 and ECD_RS11065 and ECD_RS11060

11. Nitric oxide dioxygenase, EC 1.14.12.17
   NADPH + 2 Nitric oxide + 2 O2 → H+ + NADP+ + 2 Nitrate  (cytosol)
   Genes: ECD_RS12705

12. Phenethylamine oxidase, EC 1.4.3.4, 1.4.3.22, 1.4.3.21, 1.4.3.6
   H2O + O2 + Phenethylamine → Hydrogen peroxide + Ammonium + Phenylacetaldehyde  (periplasm)
   Genes: tynA [ECD_RS07250]

13. Oxamate transcarbamoylase, EC 2.1.3.5
   Oxalureate + Phosphate → Carbamoyl phosphate + Oxamate  (cytosol)

14. Tyramine:oxygen oxidoreductase(deaminating)(flavin-containing) (periplasm), EC 1.4.3.4, 1.4.3.22, 1.4.9.2, 1.4.3.21, 1.4.99.4
   H2O + O2 + Tyramine → 4-Hydroxyphenylacetaldehyde + Hydrogen peroxide + Ammonium  (periplasm)
   Genes: tynA [ECD_RS07250]

15. Ureidoglycolate hydrolase, EC 3.5.3.19, 3.5.1.116
   H2O + 2 H+ + (-)-Ureidoglycolate → CO2 + Glyoxylate + 2 Ammonium  (cytosol)
   Genes: ECD_RS02375